Pathway figure: Representative Wzx/Wzy-dependent capsular polysaccharide (CPS) biosynthesis pathway in the group B streptococcal serotype III
Paper: Progress toward a group B streptococcal vaccine. Joon Young Song, et al. Hum Vaccin Immunother. 2018;14(11):2669-2681. PMC6314413, F3
Possible Homo sapiens genes, matched automatically to the figure's text: GAL, SCOC, ACCS
Possible Mus musculus genes, matched automatically to the figure's text: Gal, Scoc, Poo, Accs

Caption: Representative Wzx/Wzy-dependent capsular polysaccharide (CPS) biosynthesis pathway in the group B streptococcal serotype III. (A) Serotype III cps gene organization and putative functions of the gene products. (B) Biochemical steps during the CPS synthesis. Galactose-1-phosphate is initially transferred to an undecaprenyl-phosphate by CpsE and the repeat unit is rapidly assembled by glycosyltransferases. Individual repeat units are translocated across the cytoplasmic membrane by flippase (cpsL) and linked to form lipid-linked CPS by polymerase (cpsH).
